Reaction catalysed:
- Cleavage of the bond: (Ac)2-L-lysyl-D-alanyl-|-D-alanine
Cofactors recorded on its proteins: Zn(2+) (1)

Swiss-Prot proteins (1 in 1 organisms):
- Streptomyces albus G: P00733

This is EC 3.4.17.14, zinc D-Ala-D-Ala carboxypeptidase.
Other names: D-alanyl-D-alanine hydrolase; Zn(2+) G peptidase
Class: Hydrolases (EC 3.-.-.-) > Acting on peptide bonds (peptidases) (EC 3.4.-.-) > Metallocarboxypeptidases (EC 3.4.17.-)
Comments:
- Catalyzes carboxypeptidation but not transpeptidation reactions involved in bacterial cell wall metabolism.
- Weakly inhibited by beta-lactams.
- Distinct from EC 3.4.16.4.
